POT1: pathway-derived functional interactions
Reactome functional interaction network. Organism: Homo sapiens.

POT1 acts on [catalysis, same complex, shared input] PCNA.
POT1 acts on and is acted on by [activation, catalysis, same complex, shared input] CTC1, STN1, TEN1.
POT1 inhibits (-) [inhibition] POLR2A, POLR2B, POLR2C, POLR2D, POLR2E, POLR2F, POLR2G, POLR2H, POLR2I, POLR2J, POLR2K, POLR2L.
POT1 is acted on by [activation, catalysis] ANKRD28, PPP6C, PPP6R3, WRN.
POT1 is acted on by [activation, same complex, shared input] ATRX, DAXX.
POT1 is acted on by [catalysis] BLM, FEN1, LIG1, PIF1.
POT1 is functionally linked, without direction, to [catalysis, inhibition] CDK2.
POT1 is functionally linked, without direction, to [same complex, shared input] ACD, DKC1, DNA2, GAR1, H3-3A, H3-4, H4C1, LMNA, LMNB1, NEIL3, NHP2, NOP10, POLA1, POLA2, POLD1, POLD2, POLD3, POLD4, PRIM1, PRIM2, RAD21, REC8, RFC1, RFC2, RFC3, RFC4, RFC5, RPA1, RPA2, RPA3, RTEL1, SMC1A, SMC1B, SMC3, STAG1, STAG2, STAG3, SUN1, SUN2, SYCP2, SYCP3, SYNE1, SYNE2, TERF1, TERF2, TERF2IP, TERT, TINF2, WRAP53.